SRP14 (signal recognition particle 14kDa (homologous Alu RNA binding protein))
Signalling relations curated in SPIKE. Organism: Homo sapiens.

- Interacts with: IKBKE (Y2H) [PMID 17145710]; EIF1B (Y2H) [PMID 17145710]; DDX56 (IP) [PMID 17353931]; LYAR (IP) [PMID 17353931]; SRP9 [PMID 11089964]; VHL (Y2H) [PMID 17145710]; HLA-B (Y2H) [PMID 17145710]; NSFL1C (IP) [PMID 16169070]; GRB2 (Y2H) [PMID 17145710]; PRKAB1 (Y2H) [PMID 17145710]; ATG5 (Y2H) [PMID 17145710]; ARF6 (Y2H) [PMID 17145710]